Automatic matches of the figure's words to Homo sapiens gene names (unchecked): L1CAM, TNF, TP53, RHO, INA, RYR2

Caption: Transcriptomics and pathway analysis of CRISPLD1-KO-hiPSC-CM. a RNA-seq of CRISPLD1-KO-CM resulted in the identification of 3583 differentially expressed genes (DEGs) compared to WT-hiPSC-CM at day 60 (log2 Fold Change > 0.5/< − 0.5, adjusted p value < 0.05). 73% of the DEGs are downregulated and 27% are upregulated. Analysis of functionally organized gene ontology (GO)/pathway term network of down—(red square) and upregulated (blue square) significantly associated DEGs. The network represents GO/functional terms as nodes, which are linked based on a predefined kappa score level. The size of the nodes reflects the enrichment significance of the terms. Functional groups are colored and overlaid with the network. Functional groups are represented by their most significant (leading) term shown next to the corresponding group. b Simplified adrenergic signaling pathway in cardiomyocytes (pathway map adapted from KEGG entry hsa04261). Significantly regulated components are highlighted (transcriptome: upregulated = blue, downregulated = red; proteome: upregulated = green arrow, downregulated = orange arrow). LTCC = L-type calcium channel Iks = potassium voltage-gated channel INaK = Na + /K + -ATPase; AC adenylate cyclase, Epac Rap guanine nucleotide exchange factor, p38MAPK mitogen-activated protein kinase 11, Gi G protein subunit alpha i2, PI3K phosphoinositide-3-kinase, AKT AKT serine/threonine kinase, Ina cardiac sodium channel, RyR2 cardiac ryanodine receptor, ß1AR adrenoreceptor beta 1, AT-IIR angiotensin II receptor type 1, α-AR adrenoceptor alpha
Paper: CRISPLD1: a novel conserved target in the transition to human heart failure . Sara Khadjeh, et al. Basic Res Cardiol. 2020;115(3):27. PMC7060963, F5
Pathway figure: Transcriptomics and pathway analysis of CRISPLD1-KO-hiPSC-CM
